Pathway figure: Therapeutically leveraging GABAA receptors in cancer
Paper: Therapeutically leveraging GABAA receptors in cancer. Debanjan Bhattacharya, et al. Exp Biol Med (Maywood). 2021 Oct;246(19):2128-2135. PMC8524771, F4

Caption: Model of the mechanism of benzodiazepine-mediated cell death. (1) Binding of GABA (agonist) to a Type-A GABA receptor (GABAAR) “opens” the channel to allow flow of chloride anions out of a cancer cell. This efflux of chloride anions is reflective of the depolarizing nature of the GABAAR in embryonal cells. (2) Benzodiazepines (positive allosteric modulators of the receptor) enhance the chloride efflux. (3) The significant movement of chloride anions contributes to depolarizing of the mitochondria in the cancer cell and induces mitochondrial fission. This may contribute to mitochondrial dysfunction such as release of reactive oxygen and/or nitrogen, as well as impact ATP production. (4) The p53 signaling pathway is activated in these cancer cells in response to perturbation in ion homeostasis. (5) In addition, the intrinsic (mitochondrial) apoptotic pathway is triggered with an associated role for the pro-apoptotic protein BAD, BCL2 associated agonist of death. (6) In addition to binding to resident GABAAR on cancer cells, benzodiazepine binds to the GABAAR on immune cells. This event may contribute to enhanced infiltration of polyfunctional CD8+ T cells and macrophage phagocytosis.
